peroxin-11C
KEGG ortholog K13353
Symbol: PEX11C

## Pathways
* Peroxisome (map04146)

## Functional classification
* KEGG Orthology (KO) > Brite Hierarchies > Protein families: signaling and cellular processes > Transporters
* Transporters > Other transporters > Pores ion channels

## Genes in model organisms
* Homo sapiens (human): PEX11G
* Mus musculus (house mouse): Pex11g
* Drosophila melanogaster (fruit fly): Pex11c, CG33474
* Caenorhabditis elegans (nematode): prx-11
* Rattus norvegicus (rat): Pex11g
* Danio rerio (zebrafish): pex11g

## Cross-references
* TC: 1.A.101.1 3.A.20.1.1

## References
* Li X et al. PEX11alpha is required for peroxisome proliferation in response to 4-phenylbutyrate but is dispensable for peroxisome proliferator-activated receptor alpha-mediated peroxisome proliferation. Mol Cell Biol 22:8226-40 (2002) doi:10.1128/MCB.22.23.8226-8240.2002
